Phospholemman (gene FXYD1, UniProt Q3SZX0, BMDBP01872)

Organism: Bos taurus
Type: enzyme
General function: Involved in chloride channel activity
Specific function: Associates with and regulates the activity of the sodium/potassium-transporting ATPase (NKA) which transports Na(+) out of the cell and K(+) into the cell (PubMed:12657675). Inhibits NKA activity in its unphosphorylated state and stimulates activity when phosphorylated (By similarity). Reduces glutathionylation of the NKA beta-1 subunit ATP1B1, thus reversing glutathionylation-mediated inhibition of ATP1B1 (By similarity). Contributes to female sexual development by maintaining the excitability of neurons which secrete gonadotropin-releasing hormone (By similarity).

Associated metabolites:
Chlorine